MNXR201517: 4-deoxy-4-sulfo-D-erythrulose:D-glyceraldehyde-3-phosphate glycolaldehydetransferase

Reaction: D-glyceraldehyde 3-phosphate + 4-deoxy-4-sulfo-D-erythrulose = D-xylulose 5-phosphate + sulfoacetaldehyde
Mass and charge balanced.
Compounds:
- D-glyceraldehyde 3-phosphate (MNXM1372045; chebi:59776), C3H5O6P, charge -2, SMILES O=C[C@H](O)COP(=O)([O-])[O-]
- 4-deoxy-4-sulfo-D-erythrulose (MNXM1376888; chebi:190015), C4H7O6S, charge -1, SMILES O=C(CO)[C@H](O)CS(=O)(=O)[O-]
- D-xylulose 5-phosphate (MNXM186; chebi:57737), C5H9O8P, charge -2, SMILES O=C(CO)[C@@H](O)[C@H](O)COP(=O)([O-])[O-]
- sulfoacetaldehyde (MNXM434; chebi:58246), C2H3O4S, charge -1, SMILES O=CCS(=O)(=O)[O-]
EC numbers: 2.2.1.15 (6-deoxy-6-sulfo-D-fructose transketolase)

The same reaction in each source database:
- KEGG R13001 (4-deoxy-4-sulfo-D-erythrulose:D-glyceraldehyde-3-phosphate glycolaldehydetransferase): 4-Deoxy-4-sulfo-D-erythrulose + D-Glyceraldehyde 3-phosphate <=> D-Xylulose 5-phosphate + Sulfoacetaldehyde
- MetaCyc RXN-22970: 4-deoxy-4-sulfo-D-erythrulose + D-glyceraldehyde 3-phosphate => D-xylulose 5-phosphate + sulfoacetaldehyde
- Rhea 70811: 4-deoxy-4-sulfo-D-erythrulose + D-glyceraldehyde 3-phosphate = sulfoacetaldehyde + D-xylulose 5-phosphate
